Caption: Liver kinase B1 (LKB1) and CaMKKβ/AMPK pathway. Decreased activity of AMPK will lead to abnormalities in mitochondrial synthesis and normal functions, such as oxidative respiration, as well as alterations of autophagy, which render cells unable to handle changes in the microenvironment. Decreased activity of AMPK will also cause less degradation of Aβ and more phosphorylation of tau. LKB1 and CaMKKβ are required for the activation of AMPK and are important for the stability of stereocilia in hair cells and protection of auditory cortex neurons, respectively. Although there is currently no evidence showing that LKB1 and CaMKKβ change in the ear or brain due to aging, the environment, diet or other factors, we speculate that if expression of LKB 1 and CaMKKβ is altered by the above factors, they would not only cause hearing loss but also affect downstream phosphorylation of AMPK, leading to AD. However, the activation of AMPK may exert a dual influence, which may have an opposite effect on cell death and survival.
Paper: Cognitive Decline, Dementia, Alzheimer’s Disease and Presbycusis: Examination of the Possible Molecular Mechanism. Yilin Shen, et al. Front Neurosci. 2018;12:394. PMC6002513, F4
Pathway figure: Liver kinase B1 (LKB1) and CaMKKB/AMPK pathway
